Dimethylallyl diphosphate biosynthesis in Thermus thermophilus (strain ATCC 27634 / DSM 579 / HB8)

Class: Isoprenoid biosynthesis

Sub-pathway: dimethylallyl diphosphate from (2E)-4-hydroxy-3-methylbutenyl diphosphate
Step 1 of 1: 4-hydroxy-3-methylbut-2-enyl diphosphate reductase, gene ispH (TTHA0015), UniProt Q5SMC8, EC 1.17.7.4
  isopentenyl diphosphate + 2 oxidized [2Fe-2S]-[ferredoxin] + H2O = (2E)-4-hydroxy-3-methylbut-2-enyl diphosphate + 2 reduced [2Fe-2S]-[ferredoxin] + 2 H(+) [RHEA:24488]
  dimethylallyl diphosphate + 2 oxidized [2Fe-2S]-[ferredoxin] + H2O = (2E)-4-hydroxy-3-methylbut-2-enyl diphosphate + 2 reduced [2Fe-2S]-[ferredoxin] + 2 H(+) [RHEA:24825]
  Cofactors: [4Fe-4S] cluster
  Function: Catalyzes the conversion of 1-hydroxy-2-methyl-2-(E)-butenyl 4-diphosphate (HMBPP) into a mixture of isopentenyl diphosphate (IPP) and dimethylallyl diphosphate (DMAPP). Acts in the terminal step of the DOXP/MEP pathway for isoprenoid precursor biosynthesis.
  Evidence for the pathway: by sequence model
